Antigrowth signaling pathway and cluster around SMAD proteins
Integrating Multiple Microarray Data for Cancer Pathway Analysis Using Bootstrapping K-S Test. Bing Han, et al. J Biomed Biotechnol. 2009;2009:707580. PMC2688657, F1

Antigrowth signaling pathway and cluster around SMAD proteins. (a) Antigrowth signaling pathway. Nodes and edges represent human proteins and protein-protein interactions, respectively. Edges with direction represent a regulatory relation. → means an activating relation and, ⊣ means an inhibitory relation. (b) Cluster around smads. Red edges represent differentially changed relations. Blue edges represent unchanged relations. Red nodes represent tumor suppressor genes, and green nodes represent oncogenes.

Automatic matches of the figure's words to Homo sapiens gene names (unchecked): TGFBR1, TGFBR2, MDM2, SMAD3, SMAD2, SMAD4, CDK2, CDK6, CDK4, MYC, SMAD9, RHOD, HNF4A, PAPOLA, MAGI2, SF3B2, FBLN1, PSMD11, GPNMB
